# Interleukin-9 (IL-9)
Organism: Homo sapiens
Source: NetPath pathway

Members (25):
AKT1, GRB2, IL2RG, IL9, IL9R, IRS1, IRS2, JAK1, JAK3, KAT5, MAP2K1, MAP2K2, MAPK1, MAPK3, PIK3R1, PTPN11, SHC1, SOCS3, STAT1, STAT3, STAT5A, STAT5B, STAT6, TYK2, VCP